Left side:
- melleolide F: CHEBI:167712; formula C23H30O6, charge 0; SMILES Cc1cc(O)cc(O)c1C(=O)O[C@@H]1C[C@]2(C)[C@H]3CC(C)(C)C[C@H]3C=C(CO)[C@]12O
- FADH2 [FADH2(2−)]: CHEBI:58307; formula C27H33N9O15P2, charge -2; SMILES Cc1cc2c(cc1C)N(C[C@H](O)[C@H](O)[C@H](O)COP(=O)([O-])OP(=O)([O-])OC[C@H]1O[C@@H](n3cnc4c(N)ncnc43)[C@H](O)[C@@H]1O)c1[nH]c(=O)[nH]c(=O)c1N2
- chloride: CHEBI:17996; formula Cl, charge -1; SMILES [Cl-]
- O2 [dioxygen]: CHEBI:15379; formula O2, charge 0; SMILES O=O
Right side:
- 6'-chloromelleolide F [6'-chloromelleolide F(1−)]: CHEBI:167713; formula C23H28ClO6, charge -1; SMILES Cc1c(Cl)c([O-])cc(O)c1C(=O)O[C@@H]1C[C@]2(C)[C@H]3CC(C)(C)C[C@H]3C=C(CO)[C@]12O
- FAD [FAD(3−)]: CHEBI:57692; formula C27H30N9O15P2, charge -3; SMILES Cc1cc2nc3c(=O)[n-]c(=O)nc-3n(C[C@H](O)[C@H](O)[C@H](O)COP(=O)([O-])OP(=O)([O-])OC[C@H]3O[C@@H](n4cnc5c(N)ncnc54)[C@H](O)[C@@H]3O)c2cc1C
- H(+) [hydron]: CHEBI:15378; formula H, charge 1; SMILES [H+]
- 2 x H2O [water]: CHEBI:15377; formula H2O, charge 0; SMILES O
Reaction SMILES (left to right): [H][C@]12CC(C)(C)C[C@@]1([H])/C=C(/CO)[C@]1(O)[C@H](OC(=O)C3=C(C)C=C(O)C=C3O)C[C@]21C.CC1=CC2=C(C=C1C)N(C[C@H](O)[C@H](O)[C@H](O)COP(=O)([O-])OP(=O)([O-])OC[C@H]1O[C@@H](N3C=NC4=C3N=CN=C4N)[C@H](O)[C@@H]1O)C1=C(N2)C(=O)NC(=O)N1.[Cl-].O=O>>[H][C@]12CC(C)(C)C[C@@]1([H])/C=C(/CO)[C@]1(O)[C@H](OC(=O)C3=C(C)C(Cl)=C([O-])C=C3O)C[C@]21C.CC1=CC2=C(C=C1C)N(C[C@H](O)[C@H](O)[C@H](O)COP(=O)([O-])OP(=O)([O-])OC[C@H]1O[C@@H](N3C=NC4=C3N=CN=C4N)[C@H](O)[C@@H]1O)C1=NC(=O)[N-]C(=O)C1=N2.[H]O[H].[H]O[H].[H+]
Status: approved, chemically balanced.

Enzymes curated in Swiss-Prot (5 proteins, 1 organisms):
- Armillaria mellea (Honey mushroom) (Agaricus melleus): armH3, Flavin-dependent halogenase armH3 (A0A0U2JT80; physiological direction left-to-right; experimental; PMID:26655762); armH4, Flavin-dependent halogenase armH4 (A0A0U3AL34; physiological direction left-to-right; experimental; PMID:26655762); armH5, Flavin-dependent halogenase armH5 (A0A0U3C228; physiological direction left-to-right; experimental; PMID:26655762); armH1, Flavin-dependent halogenase armH1 (G3FLZ7; physiological direction left-to-right; experimental; PMID:26655762); armH2, Flavin-dependent halogenase armH2 (G3FLZ8; physiological direction left-to-right; experimental; PMID:26655762)

Literature: PMID:26655762

These participants make up RHEA:67160: melleolide F + FADH2 + chloride + O2 = 6'-chloromelleolide F + FAD + 2 H2O + H(+)
Cross-references: MetaCyc RXN-18831
